Chlorhexidine acetate (USP)
KEGG drug D07669
Also called: Chlorhexidine diacetate; Nolvasan (TN)

## Properties
* Formula: C22H30Cl2N10. (C2H4O2)2
* Exact mass: 624.2455
* Mol weight: 625.5505

## Efficacy
* Antiseptic, Disinfectant, Cell membrane function inhibitor

## Targets
* Lipopolysaccharide
* Lipoteichoic acid

## Classification
* Anatomical Therapeutic Chemical (ATC) classification > A ALIMENTARY TRACT AND METABOLISM > A01 STOMATOLOGICAL PREPARATIONS > A01A STOMATOLOGICAL PREPARATIONS > A01AB Antiinfectives and antiseptics for local oral treatment > A01AB03 Chlorhexidine
* Anatomical Therapeutic Chemical (ATC) classification > B BLOOD AND BLOOD FORMING ORGANS > B05 BLOOD SUBSTITUTES AND PERFUSION SOLUTIONS > B05C IRRIGATING SOLUTIONS > B05CA Antiinfectives > B05CA02 Chlorhexidine
* Anatomical Therapeutic Chemical (ATC) classification > D DERMATOLOGICALS > D08 ANTISEPTICS AND DISINFECTANTS > D08A ANTISEPTICS AND DISINFECTANTS > D08AC Biguanides and amidines > D08AC02 Chlorhexidine
* Anatomical Therapeutic Chemical (ATC) classification > D DERMATOLOGICALS > D09 MEDICATED DRESSINGS > D09A MEDICATED DRESSINGS > D09AA Medicated dressings with antiinfectives > D09AA12 Chlorhexidine
* Anatomical Therapeutic Chemical (ATC) classification > R RESPIRATORY SYSTEM > R02 THROAT PREPARATIONS > R02A THROAT PREPARATIONS > R02AA Antiseptics > R02AA05 Chlorhexidine
* Anatomical Therapeutic Chemical (ATC) classification > S SENSORY ORGANS > S01 OPHTHALMOLOGICALS > S01A ANTIINFECTIVES > S01AX Other antiinfectives > S01AX09 Chlorhexidine
* Anatomical Therapeutic Chemical (ATC) classification > S SENSORY ORGANS > S02 OTOLOGICALS > S02A ANTIINFECTIVES > S02AA Antiinfectives > S02AA09 Chlorhexidine
* Anatomical Therapeutic Chemical (ATC) classification > S SENSORY ORGANS > S03 OPHTHALMOLOGICAL AND OTOLOGICAL PREPARATIONS > S03A ANTIINFECTIVES > S03AA Antiinfectives > S03AA04 Chlorhexidine

## Comment
* Biguanide
* Same as: C18372
* ATC code: A01AB03 B05CA02 D08AC02 D09AA12 R02AA05 S01AX09 S02AA09 S03AA04
* Chemical structure group: DG00001
* Product (DG00001): D00858<JP/US>

## Cross-references
* CAS: 56-95-1
* PubChem: 51091971
* ChEBI: 81711
* LigandBox: D07669
* NIKKAJI: J231.284K
